orange B
Rattus norvegicus, Comparative Toxicogenomics Database, MeSH C098605

Effects on cell and tissue processes:
- [Food Coloring Agents results in increased abundance of [brilliant blue co-treated with Indigo Carmine co-treated with Fast Green FCF co-treated with Erythrosine co-treated with Tartrazine co-treated with 6-hydroxy-5-((p- sulfophenyl)azo)-2-naphthalenesulfonic acid disodium salt co-treated with orange B]] which results in decreased habituation (PMID 551301)
- [Food Coloring Agents results in increased abundance of [brilliant blue co-treated with Indigo Carmine co-treated with Fast Green FCF co-treated with Erythrosine co-treated with Allura Red AC Dye co-treated with Tartrazine co-treated with 6-hydroxy-5-((p- sulfophenyl)azo)-2-naphthalenesulfonic acid disodium salt co-treated with orange B]] which results in decreased learning (PMID 7464455)
- [Food Coloring Agents results in increased abundance of [brilliant blue co-treated with Indigo Carmine co-treated with Fast Green FCF co-treated with Erythrosine co-treated with Tartrazine co-treated with 6-hydroxy-5-((p- sulfophenyl)azo)-2-naphthalenesulfonic acid disodium salt co-treated with orange B]] which results in decreased learning (PMID 551301)
- [Food Coloring Agents results in increased abundance of [brilliant blue co-treated with Indigo Carmine co-treated with Fast Green FCF co-treated with Erythrosine co-treated with Allura Red AC Dye co-treated with Tartrazine co-treated with 6-hydroxy-5-((p- sulfophenyl)azo)-2-naphthalenesulfonic acid disodium salt co-treated with orange B]] which results in increased locomotory behavior (PMID 7464455)
- [Food Coloring Agents results in increased abundance of [brilliant blue co-treated with Indigo Carmine co-treated with Fast Green FCF co-treated with Erythrosine co-treated with Tartrazine co-treated with 6-hydroxy-5-((p- sulfophenyl)azo)-2-naphthalenesulfonic acid disodium salt co-treated with orange B]] which results in decreased locomotory behavior (PMID 551301)
